L-histidine degradation into L-glutamate in Xanthomonas campestris pv. campestris (strain B100)

Class: Amino-acid degradation

Sub-pathway: N-formimidoyl-L-glutamate from L-histidine
Step 1 of 3: Histidine ammonia-lyase, gene hutH (xcc-b100_2681), UniProt B0RUX3, EC 4.3.1.3
  L-histidine = trans-urocanate + NH4(+) [RHEA:21232]
  Location: Cytoplasm
  Evidence for the pathway: by sequence model
